glycolysis I (from glucose 6-phosphate) (part 2 of 2)

Organisms with evidence: Zea mays, Arabidopsis thaliana
Source: PlantCyc 17.0

Steps (part 2 of 2):
7. D-glyceraldehyde 3-phosphate + phosphate + NAD+ <=> H+ + 3-phospho-D-glyceroyl phosphate + NADH (EC 1.2.1.12; GAPOXNPHOSPHN-RXN)
   enzyme: NAD-dependent glyceraldehyde-3-phosphate dehydrogenase [Glycine max], gene not recorded; inhibited by NADH (competitive), 2,3-diphospho-D-glycerate (competitive); evidence: PMID 8031116. Note: Glyceraldehyde-3-phosphate dehydrogenase (GAPDH), isolated from the cytosolic fraction of Glycine max root nodules catalyzes the conversion of glyceraldehyde-3-phosphate to 1,3-diphosphate-glycerate. Like other cytosolic GAPDH it is NAD-dependent (plastidic GAPDH are NADP-dependent). GAPDH is very labile at 25°C with the half-life of activity of less than 1 min at pH 8.5 and approximately 20 min at pH 7.4. The half-life of the enzyme was substantially increased at both pH in the presence of NAD+ and Pi. The Km at the optimum pH of 8.8 was assessed at 240 μM; at physiological pH of 7.4 the Km was 74 μM.
   enzyme: glyceraldehyde-3-phosphate dehydrogenase [Arabidopsis thaliana], encoded by GapCp-1 (AT1G79530), GapCp-2 (AT1G16300); located in plastid; evidence: PMID 19675149. Note: Glycolytic glyceraldehyde-3-phosphate dehydrogenase (GAPDH) catalyzes the conversion of glyceraldehyde-3-phosphate to 1,3-bisphosphoglycerate with concomitant reduction of NAD+ to NADH. Among the seven GAPDH genes in the Arabidopsis genome, two are plastidic, GAPCp1 (At1g79530) and GAPCp2 (At1g16300). In GAPCp1 and GAPCp2 double mutants, the NAD+-dependent GAPDH activity was reduced for about 25% in plastid-enriched fractions, when compared to controls. The double mutant plants had arrested root development, a phenotype could be reversed by serine supplementation in the growth medium. It suggests that the in vivo function of the plastidic GAPDH genes is to supply the 3-phosphoglycerate substrate to the phosphorylated pathway of serine biosynthesis in the plastid.
   enzyme: NAD-dependent glyceraldehyde-3-phosphate dehydrogenase [Pinus sylvestris], encoded by GapCp1; evidence: PMID 7811973. Note: Recombinant glyceraldehyde-3-phosphate dehydrogenase (GAPDH), encoded by the Pinus sylvestris GapCp gene, catalyzes the conversion of glyceraldehyde-3-phosphate (GA3P) to 1,3-diphosphate-glycerate when expressed in E. coli. Unlike most plastidic GAPDHs it is NAD-dependent (plastidic GAPDH are usually thought to be NADP-dependent). No activity was detected in the presence of either NADP+ or NADPH.
   enzyme: glyceraldehyde-3-phosphate dehydrogenase [Arabidopsis thaliana], encoded by AT3G26650; located in chloroplast; evidence: PMID 16258009. Note: The Arabidopsis thaliana gene GalA-1 encoding a glyceraldehyde 3-phosphate dehydrogenase (GAPDH) GapA was expressed in E. coli, purified as monomers. In vitro reconstitution on the GAPDH complex showed that GalA forms a tetramer of apparent mass of 120 kDa in the presence of NAD or NADP. However, activity is higher in the presence of NADP. The protein is redoc insensitive when treated with thioredoxins but was found to be inactivated by oxidized dithiothreitol and other oxidants, including hydrogen peroxide. This inactivation could not be reverted with reductants and depends on the irreversible oxidation of Cys-149. To date it is not known whether GapA-1 and GapA-2 form homo- or hetero-tetramers in vivo.
   enzyme: glyceraldehyde 3-phosphate dehydrogenase [Solanum tuberosum], encoded by GAPC; evidence: PMID 16798850. Note: Transgenic potato plants (Solanum tuberosum cv. Solara) expressing an antisense of the GAPDH-encoding gene GAPC were shown to have a strong reduction in phosphorylating glyceraldehyde 3-phosphate dehydrogenase activity with little impact on leaf and tuber metabolism with the exception of metabolites intimately associated with the reaction..
   follows step 5
8. 3-phospho-D-glyceroyl phosphate + ADP <=> 3-phospho-D-glycerate + ATP (EC 2.7.2.3; PHOSGLYPHOS-RXN)
   enzyme: 3-phosphoglycerate kinase [Spinacia oleracea], gene not recorded; inhibited by ATP. Note: A protein with 3-phoshoglycerate kinase activity was purified from a crude extract of spinach (Spinacea oleracea L.). In fact two isoforms of the protein were identified through this procedure: one is chloroplastic (this protein), the other cytosolic (see cytosolic 3-phosphoglycerate kinase). The chloroplastic protein was also purified from isolated chloroplasts, allowing the exact determination of the identity of each crude extract-purified isoform. The chloroplastic protein has a molecular weight of 39 kDa by size exclusion chromatography (41 kDa on SDS-PAGE). The protein is monomeric. Its pH optimum is at 7.5 with a strong drop of activity at higher and lower pH values.
   enzyme: 3-phosphoglycerate kinase [Spinacia oleracea], gene not recorded; inhibited by ATP. Note: A protein with 3-phoshoglycerate kinase activity was purified from a crude extract of spinach (Spinacea oleracea L.). In fact two isoforms of the protein were identified through this procedure: one is cytosolic (this protein), the other chloroplastic (see plastidic 3-phosphoglycerate kinase). The chloroplastic protein was also purified from isolated chloroplasts, allowing the exact determination of the identity of each crude extract-purified isoform. The cytosolic protein has a molecular weight of 39 kDa by size exclusion chromatography (40.7 kDa on SDS-PAGE). The protein is monomeric. Its pH optimum is at 7.5 with a strong drop of activity at higher and lower pH values.
9. 3-phospho-D-glycerate <=> 2-phospho-D-glycerate (EC 5.4.2.11; RXN-15513)
   no enzyme is linked to this step in the database
10. 3-phospho-D-glycerate <=> 2-phospho-D-glycerate (EC 5.4.2.12; 3PGAREARR-RXN)
   enzyme: phosphoglycerate mutase [Zea mays], encoded by PGAM-i; evidence: PMID 2480892. Note: The phosphoglycerate mutase isolated from maize was shown to catalyze the interconversion of glycerate-3-phosphate and glycerate-2-phosphate in a 2,3-biphosphoglycerate-independent fashion. Unlike yeast and human phosphoglycerate mutases which appear to be tetrameric, the maize isomer is monomeric.
   enzyme: phosphoglycerate mutase [Ricinus communis], gene not recorded; located in plastid; evidence: PMID 3004361. Note: Two enzymes with phosphoglycomutase activity were isolated from the endosperm of Ricinus communis (Castor oil plants) seeds harvested 30 to 40 days after anthesis; one plastidic, the other cytosolic. The plastidic protein (this protein) was purified to a specific activity of 83.8 μmol.min^-1.mgprotein-1. The purified enzyme could be kept at -20°C in 10 mM K-phosphate containing 20-25% glycerol for at least one month without any loss of activity. However, at pH values lower than 6.8, activity decreases rapidly, and at pH 5.5 the enzyme is completely inactivated after 8h at 4°C. By contrast, when the enzyme is kept at pH 11.0 for 24h at 4°C, only 15% of activity is lost. A 50% decrease in activity was determined after 50 min at 50°C and 8 min at 60°C (the enzyme was not protected from inactivation by 3-phospho-D-glycerate, 2-phospho-D-glycerate, 2,3-diphospho-D-glycerate or phosphate). A variety of metabolic effectors (listed in ) were tested to determine their influence on the enzyme activity. None of them had any effect on the enzyme. Moreover, no divalent cations were required for activity.
   enzyme: phosphoglycerate mutase [Ricinus communis], gene not recorded; evidence: PMID 3004361. Note: Two enzymes with phosphoglycomutase activity were isolated from the endosperm of Ricinus communis (Castor oil plants) seeds harvested 30 to 40 days after anthesis; one plastidic, the other cytosolic. The cytosolic protein (this protein) was partially purified to a specific activity of 622.5 μmol.min^-1.mgprotein-1. The purified enzyme could be kept at -20°C in 10 mM K-phosphate containing 20-25% glycerol for at least one month without any loss of activity. However, at pH values lower than 6.8, activity decreases rapidly, and at pH 5.5 the enzyme is completely inactivated after 8h at 4°C. By contrast, when the enzyme is kept at pH 11.0 for 24h at 4°C, only 15% of activity is lost. A 50% decrease in activity was determined after 125 min at 50°C and 25 min at 60°C (the enzyme was not protected from inactivation by 3-phospho-D-glycerate, 2-phospho-D-glycerate, 2,3-diphospho-D-glycerate or phosphate). A variety of metabolic effectors (listed in ) were tested to determine their influence on the enzyme activity. None of them had any effect on the enzyme. Moreover, no divalent cations were required for activity.
   follows step 8
11. 2-phospho-D-glycerate <=> phosphoenolpyruvate + H2O (EC 4.2.1.11; 2PGADEHYDRAT-RXN)
   enzyme: enolase [Arabidopsis thaliana], encoded by AT2G36530; evidence: PMID 12032082. Note: An Arabidopsis thaliana mutant (los2) was characterized, which exhibits a wilting phenotype under cold and light growth conditions (no phenotype was observed under dark cold or normal growth conditions). The point mutation was identified in the LOS gene which was predicted to encode a protein with enolase (phosphopyruvate hydratase) activity. The gene was heterologously expressed in E. coli where its function was confirmed. Expression of the los2 mutant gene produced a protein with a significantly reduced activity at 22°C. Tissue extracts of the mutant Arabidopsis plants also had a significantly lower enolase activity at 22°C.
   enzyme: enolase [Ricinus communis], gene not recorded; activated by Mg2+; inhibited by 2-phosphoglycolate (competitive), pyrophosphate (competitive), Ni2+ (competitive), fluoride, Ca2+ (noncompetitive); evidence: PMID 6486806. Note: Enolases catalyze the freely reversible interconversion between 2-phosphoglycerate (2PGA) and phosphoenolpyruvate (PEP). This enolase has an absolute requirement for divalent metal ions (Mg2+ displaying the highest activity increase; Km value of 1.4 mM). Another enolase was isolated from spinach chloroplasts. Both enolases share identical pH optima of 7.5 in the direction of PEP formation but have distinct optima for the reverse reaction of 2PGA formation: 7.8 for the cytosolic isozyme and 6.0 for the plastidic isozyme. A Ki value of 0.4 mM was determined for the competitive inhibitor 2-phosphoglycolate.
   enzyme: enolase [Hevea brasiliensis], encoded by ENO1; evidence: PMID 11106410. Note: A gene encoding a protein with enolase activity was isolated from fresh latex of Hevea brasiliensis (rubber tree clone RRIM 600) using degenerate primers designed using conserved regions of several plant enolases. The gene was recombinantly expressed in E. coli. The recombinant protein was purified and assessed for activity, which was shown to be that of an enolase with a specific activity of 22 U.mg^-1 protein. It was shown that this protein has allergenic properties: 14.5% of patients with a latex allergy possessed IgEs binding to the enolase.
   enzyme: phosphopyruvate hydratase [Arabidopsis thaliana], encoded by AT1G74030; located in plastid
   enzyme: enolase [Ricinus communis], gene not recorded; activated by Mg2+; inhibited by pyrophosphate (competitive), Ca2+ (competitive), fluoride, Ni2+ (competitive), 2-phosphoglycolate (competitive); evidence: PMID 6486806. Note: Enolases catalyze the freely reversible interconversion between 2-phosphoglycerate (2PGA) and phosphoenolpyruvate (PEP). This enolase has an absolute requirement for divalent metal ions (Mg2+ displaying the highest activity increase; Km value of 1.4 mM). Another enolase was isolated from spinach cytosol. Both enolases share identical pH optima of 7.5 in the direction of PEP formation but have distinct optima for the reverse reaction of 2PGA formation: 6.0 for the plastidic isozyme and 7.8 for the cytosolic isozyme. A Ki value of 0.8 mM was determined for the competitive inhibitor 2-phosphoglycolate. Although the enzyme is able to work in a reversible fashion, the acidic pH optimum in the reverse direction (PEP formation) and the relatively high PEP Km would combine to render the plastid enolase effectively irreversible in vivo, perhaps contributing to the unidirectionality of the carbon flow.
   follows step 9
12. H+ + phosphoenolpyruvate + ADP => pyruvate + ATP (EC 2.7.1.40; PEPDEPHOS-RXN)
   enzyme: pyruvate kinase [Brassica napus], gene not recorded; activated by D-gluconate 6-phosphate (allosteric); inhibited by oxalate, 2-oxoglutarate, citrate; located in plastid; evidence: PMID 11913971. Note: Pyruvate kinase is an important regulatory enzyme of glycolysis that catalyzes the irreversible phosphorylation of ADP at the expense of phosphoenolpyruvate (PEP), yielding pyruvate and ATP. Although pyruvate kinase is located in the cytosol of eukaryotic cells, it is also known to exist in the plastids of vascular plants and green algae. In plants, pyruvate kinase is thought to be a primary regulator of glycotytic flux to pyruvate. The plastidic (leucoplast) pyruvate kinase purified from Brassica napus has a specific activity of 28 μmol PEP utilized/min/mg protein. This heterohexameric (α and β subunits) protein has the interesting kinetic feature of being activated by 6-P gluconate, the product of the first committed step of the oxidative pentose-P pathway, an essential generator of reducing power (NADPH).
   enzyme: pyruvate kinase [Brassica napus], gene not recorded; activated by L-aspartate (allosteric); inhibited by rutin, L-glutamate (allosteric), quercetin, oxalate; evidence: PMID 10880971. Note: Pyruvate kinase is an important regulatory enzyme of glycolysis that catalyzes the irreversible phosphorylation of ADP at the expense of phosphoenolpyruvate (PEP), yielding pyruvate and ATP. Although pyruvate kinase is located in the cytosol of eukaryotic cells, it is also known to exist in the plastids of vascular plants and green algae. In plants, pyruvate kinase is thought to be a primary regulator of glycotytic flux to pyruvate. The cytosolic pyruvate kinase (PKc) purified from Brassica napus has a specific activity of 51 μmol PEP utilized/min/mg protein. This homotetrameric protein exhibits a broad pH profile centered at about 6.8 although increased catalytic efficiency for PEP and inhibitor sensitivity is reported at pH 7.4. It also displays an absolute dependence for both K+ and Mg2+ and a nonabsolute specificity for ADP, with good use of alternative purine and pyrimidine nucleotide diphosphates (particularly UDP). Notably, L-glutamate is an effective inhibitor whilst L-aspartate acts as activator for PKc. Oxalate, which shares a close structural similarity with the enolate form of pyruvate, was also shown to act as potent inhibitor of PKc.
   enzyme: pyruvate kinase [Brassica rapa], gene not recorded; activated by L-aspartate, CMP (allosteric), UDP (allosteric), GDP, L-tryptophan, 3-phospho-D-glycerate, GMP, AMP, phosphate; inhibited by ATP (noncompetitive), Ca2+, ATP (competitive), Ni2+, oxalate (competitive), oxalate (noncompetitive), citrate, fumarate; located in leucoplast; evidence: PMID 10412228. Note: An enzyme with plastidic pyruvate kinase activity was isolated from leucoplast of developing seeds of Brassica rapa. The enzyme has a molecular mass of 266 kDa, comparable to that of the enzyme isolated from germinating Ricinus communis endosperm. Although the enzyme is most probably a complex, its exact structure was not determined. The enzyme was shown to have a strict requirement for both the divalent ion Mg2+ and the univalent ion K+. No possible substitutes were identified. The enzyme has a broad optimum pH spectrum between 6.8-7.8. ATP and oxalate were two strong inhibitors which are both competitive with respect to PEP and non-competitive with respect to ADP. A number of other inhibitors as well as activators were identified in this study.
   enzyme: pyruvate kinase [Arabidopsis thaliana], encoded by AT1G32440; located in chloroplast stroma; evidence: PMID 17557808, 17892448. Note: The Arabidopsis genome has 14 predicted pyruvate kinase genes. Three were experimentally shown located in the chloroplast and have pyruvate enzyme activities. One encodes the alpha subunit (PKp1, or PKp-alpha), two for the beta subunit (PKp2 and PKp3, or PKp-beta1 and PKp-beta2, respectively). The native enzyme is a hetero-octamer, in a composition of 4alpha4beta. Both alpha and beta subunits are required for enzyme activity. The alphabeta1 composition is more active. Its Vmax is 2-fold higher than that of the alphabeta2 enzyme. The alphabeta1 enzyme also has a lower Km for PEP and ADP, lower sensitivity to activator and inhibitor, and ability to use other NDPs more efficiently. The alphabeta2 enzyme is less active and more susceptible to metabolite-state regulation. It is not clear of what special roles the alphabeta2 enzyme plays.
   enzyme: pyruvate kinase [Musa acuminata], gene not recorded; inhibited by L-glutamate (allosteric), ATP (allosteric), β-D-fructofuranose 1,6-bisphosphate; evidence: PMID 11104698. Note: An enzyme with cytosolic pyruvate kinase activity was isolated from the pulp of peeled banana (Musa acuminata) fruits. The enzyme was purified 543-fold to a final specific activity of 59.7 units/mg. The purified enzyme is relatively heat-stable because it retained 92% of its activity following 5 min of inculation at 55°C. The protein cross-reacts strongly to antibodies raised against the Brassica napus PKc enzyme whereas no cross-reaction is observed using Ricinus communis PKp-raised antibodies. The enzyme display a broad profile of optimum pH centered around 6.9. Moreover, it shows an absolute requirement for both a univalent and a divalent cation such as the K+/Mg2+ or NH4+/Mn2+ pairs (although the latter pair has a lower catalytic efficiency than with the former). Unlike Ricinus communis PKc, this enzyme did not show any substrate inhibition by ADP. A large number of potential inhibitors were assayed at both pH 6.9 and 7.5. L-Glutamate and MgATP were the two most effective inhibitors. Fructose 1,6-bisphosphate also led to a relative decrease in activity. Note: Although this enzyme is referred to as 'cytosolic' by the authors, this statement was not experimentally verified in the publication other than through recognition by antibodies raised against the plastidic or cytosolic pyruvate kinases of other plant species. An enzyme with cytosolic pyruvate kinase activity was isolated from the pulp of peeled banana (Musa acuminata) fruits. The enzyme was purified 543-fold to a final specific activity of 59.7 units/mg. The purified enzyme is relatively heat-stable because it retained 92% of its activity following 5 min of inculation at 55°C. The protein cross-reacts strongly to antibodies raised against the Brassica napus PKc enzyme whereas no cross-reaction is observed using Ricinus communis PKp-raised antibodies. The enzyme display a broad profile of optimum pH centered around 6.9. Moreover, it shows an absolute requirement for both a univalent and a divalent cation such as the K+/Mg2+ or NH4+/Mn2+ pairs (although the latter pair has a lower catalytic efficiency than with the former). Unlike Ricinus communis PKc, this enzyme did not show any substrate inhibition by ADP. A large number of potential inhibitors were assayed at both pH 6.9 and 7.5. L-Glutamate and MgATP were the two most effective inhibitors. Fructose 1,6-bisphosphate also led to a relative decrease in activity. Note: Although this enzyme is referred to as 'cytosolic' by the authors, this statement was not experimentally verified in the publication other than through recognition by antibodies raised against the plastidic or cytosolic pyruvate kinases of other plant species. An enzyme with cytosolic pyruvate kinase activity was isolated from the pulp of peeled banana (Musa acuminata) fruits. The enzyme was purified 543-fold to a final specific activity of 59.7 units/mg. The purified enzyme is relatively heat-stable because it retained 92% of its activity following 5 min of inculation at 55°C. The protein cross-reacts strongly to antibodies raised against the Brassica napus PKc enzyme whereas no cross-reaction is observed using Ricinus communis PKp-raised antibodies. The enzyme display a broad profile of optimum pH centered around 6.9. Moreover, it shows an absolute requirement for both a univalent and a divalent cation such as the K+/Mg2+ or NH4+/Mn2+ pairs (although the latter pair has a lower catalytic efficiency than with the former). Unlike Ricinus communis PKc, this enzyme did not show any substrate inhibition by ADP. A large number of potential inhibitors were assayed at both pH 6.9 and 7.5. L-Glutamate and MgATP were the two most effective inhibitors. Fructose 1,6-bisphosphate also led to a relative decrease in activity. Note: Although this enzyme is referred to as 'cytosolic' by the authors, this statement was not experimentally verified in the publication other than through recognition by antibodies raised against the plastidic or cytosolic pyruvate kinases of other plant species.
   enzyme: pyruvate kinase [Arabidopsis thaliana], gene not recorded; located in chloroplast stroma; evidence: PMID 17892448, 17557808. Note: The Arabidopsis genome has 14 predicted pyruvate kinase genes. Three were experimentally shown located in the chloroplast and have pyruvate enzyme activities. One encodes the alpha subunit (PKp1, or PKp-alpha), two for the beta subunit (PKp2 and PKp3, or PKp-beta1 and PKp-beta2, respectively). The native enzyme is a hetero-octamer, in a composition of 4alpha4beta. Both alpha and beta subunits are required for enzyme activity. The alphabeta1 composition is more active. Its Vmax is 2-fold higher than that of the alphabeta2 enzyme. The alphabeta1 enzyme also has a lower Km for PEP and ADP, lower sensitivity to activator and inhibitor, and ability to use other NDPs more efficiently. The alphabeta2 enzyme is less active and more susceptible to metabolite-state regulation. It is not clear of what special roles the alphabeta2 enzyme plays.
   follows step 13
13. H2O + pyruvate + ATP <=> 2 H+ + phosphate + phosphoenolpyruvate + AMP (EC 2.7.9.2; PEPSYNTH-RXN)
   no enzyme is linked to this step in the database

Genes (21): FINS1, HCEF1, GPIS, PGI1, AT4G32840, AT5G56630, AT5G61580, AT4G26270, AT4G29220, AT3G55440, AT2G21170, GapCp-1, GapCp1, GapCp-2, AT3G26650, GAPC, PGAM-i, AT2G36530, ENO1, AT1G74030, AT1G32440
